Organism: Staphylococcus aureus (strain bovine RF122 / ET3-1)

Member: Acyl carrier protein, gene acpP (SAB1096), UniProt Q2YXI4
  Location: Cytoplasm
  Function: Carrier of the growing fatty acid chain in fatty acid biosynthesis.
  Evidence for the pathway: by sequence model
Member: Beta-ketoacyl-[acyl-carrier-protein] synthase III, gene fabH (SAB0848), UniProt Q2YWV3, EC 2.3.1.180
  malonyl-[ACP] + acetyl-CoA + H(+) = 3-oxobutanoyl-[ACP] + CO2 + CoA [RHEA:12080]
  Location: Cytoplasm
  Function: Catalyzes the condensation reaction of fatty acid synthesis by the addition to an acyl acceptor of two carbons from malonyl-ACP. Catalyzes the first condensation reaction which initiates fatty acid synthesis and may therefore play a role in governing the total rate of fatty acid production. Possesses both acetoacetyl-ACP synthase and acetyl transacylase activities. Its substrate specificity determines the biosynthesis of branched-chain and/or straight-chain of fatty acids.
  Evidence for the pathway: by sequence model

Pathway: fatty acid biosynthesis (lipid metabolism) in Staphylococcus aureus (strain bovine RF122 / ET3-1).
